MNXR136205: isopentadecanoyl-glycerol-3-phosphate O-acyltransferase

Reaction: fa3coa + sn-glycerol 3-phosphate = CoA + 1-isopentadecanoyl-sn-glycerol 3-phosphate
Not balanced or not checked.
Compounds:
- fa3coa (MNXM5744; seedM:cpd11437)
- sn-glycerol 3-phosphate (MNXM66; chebi:57597), C3H7O6P, charge -2, SMILES O=P([O-])([O-])OC[C@H](O)CO
- CoA (MNXM727276; chebi:57287), C21H32N7O16P3S, charge -4, SMILES CC(C)(COP(=O)([O-])OP(=O)([O-])OC[C@H]1O[C@@H](N2C=NC3=C2N=CN=C3N)[C@H](O)[C@@H]1OP(=O)([O-])[O-])[C@@H](O)C(=O)NCCC(=O)NCCS
- 1-isopentadecanoyl-sn-glycerol 3-phosphate (MNXM9622; seedM:cpd15674)
EC numbers: 2.3.1.15 (glycerol-3-phosphate 1-O-acyltransferase)

The same reaction in each source database:
- ModelSEED rxn10208 (isopentadecanoyl-glycerol-3-phosphate O-acyltransferase): Glycerol-3-phosphate + fa3coa = CoA + 1-isopentadecanoyl-sn-glycerol 3-phosphate
